Spiperone
Homo sapiens, Comparative Toxicogenomics Database, MeSH D013134

Spiperone binds to protein:
- DRD3, DRD4 (PMID 21999579)
- DRD2 (PMID 20969853)

Interactions in context:
- Melitten inhibits the reaction [Spiperone binds to DRD2 protein] (PMID 20969853)
- N-Methyl-3,4-methylenedioxyamphetamine inhibits the reaction [Spiperone binds to DRD3 protein] (PMID 29458138)
- N-Methyl-3,4-methylenedioxyamphetamine inhibits the reaction [Spiperone binds to DRD4 protein] (PMID 29458138)
- Spiperone binds to and results in decreased activity of HTR1A protein (PMID 15482641)
- Spiperone inhibits the reaction [Ketanserin binds to HTR2A protein] (PMID 2891550)
- [Spiperone binds to and results in decreased activity of HTR7 protein] inhibits the reaction [5-carboxamidotryptamine results in increased abundance of Cyclic AMP] (PMID 14578406)
- Spiperone inhibits the reaction [SLC22A2 protein results in increased uptake of 4-(4-dimethylaminostyryl)-1-methylpyridinium] (PMID 21599003)
